Lovastatin (cpd04354) in ModelSEED biochemistry

formula C24H36O5, charge 0, mass 404.0; SMILES CC[C@H](C)C(=O)O[C@H]1C[C@@H](C)C=C2C=C[C@H](C)[C@H](CC[C@@H]3C[C@@H](O)CC(=O)O3)[C@H]21; InChIKey PCZOHLXUXFIOCF-BXMDZJJMSA-N

Synonyms: (1S,3R,7S,8S,8aR)-1,2,3,7,8,8a-hexahydro-3,7-dimethyl-8-(2-(2R,4R)-(tetrahydro-4-hydroxy-6-oxo-2H-pyran-2-yl)ethyl)-1-naphthalenyl (S)-2-methyl-butyrate; (1S,3R,7S,8S,8aR)-8-{2-[(2R,4R)-4-hydroxy-6-oxotetrahydro-2H-pyran-2-yl]ethyl}-3,7-dimethyl-1,2,3,7,8,8a-hexahydronaphthalen-1-yl (2S)-2-methylbutanoate; 2beta,6alpha-dimethyl-8alpha-(2-methyl-1-oxobutoxy)-mevinic acid lactone; 6alpha-methylcompactin; MK-803; ML-530B; Mevacor; Mevinolin

KEGG C07074; MetaCyc CPD-5561; ChEBI 40303

Consumed in:
- H2O + Lovastatin => H+ + lovastatin acid (rxn42059)
- H2O + Lovastatin => H+ + (S)-2-methylbutanoate + monacolin J (rxn55320)